MNXR107471: ecdysone:oxygen 3-oxidoreductase

Reaction: 3-dehydroecdysone (MNXM2610) + H2O2 (MNXM732620) = ecdysone (MNXM727021) + O2 (MNXM735438)
Mass and charge balanced.
Compounds:
- 3-dehydroecdysone (MNXM2610; chebi:17058), C27H42O6, charge 0, SMILES C[C@H]([C@H](O)CCC(C)(C)O)[C@H]1CC[C@@]2(O)C3=CC(=O)[C@@H]4CC(=O)[C@@H](O)C[C@]4(C)[C@H]3CC[C@]12C
- H2O2 (MNXM732620; chebi:16240), H2O2, charge 0, SMILES [H]OO[H]
- ecdysone (MNXM727021; chebi:16688), C27H44O6, charge 0, SMILES C[C@H]([C@H](O)CCC(C)(C)O)[C@H]1CC[C@@]2(O)C3=CC(=O)[C@@H]4C[C@@H](O)[C@@H](O)C[C@]4(C)[C@H]3CC[C@]12C
- O2 (MNXM735438; chebi:15379), O2, charge 0, SMILES O=O
EC numbers: 1.1.3.16 (ecdysone oxidase)

The same reaction in each source database:
- KEGG R02373 (ecdysone:oxygen 3-oxidoreductase): Ecdysone + Oxygen <=> 3-Dehydroecdysone + Hydrogen peroxide
- MetaCyc ECDYSONE-OXIDASE-RXN: ecdysone + dioxygen => 3-dehydroecdysone + hydrogen peroxide
- Rhea 11796: ecdysone + O2 = 3-dehydroecdysone + H2O2
- ModelSEED rxn01707 (ecdysone:oxygen 3-oxidoreductase; Ecdysone:oxygen 3-oxidoreductase; R02373; beta-ecdysone oxidase; ecdysone oxidase): O2 + Ecdysone = H2O2 + 3-Dehydroecdysone
